Organism: Homo sapiens
Location: Membrane; Multi-pass membrane protein
General function: Involved in solute:hydrogen antiporter activity
Specific function: Involved in pH regulation to eliminate acids generated by active metabolism or to counter adverse environmental conditions. Major proton extruding system driven by the inward sodium ion chemical gradient. Plays an important role in signal transduction
Domains: Na_H_Exchanger (PF00999)

Associated metabolites
Sodium

Gene Ontology
Component: integral to membrane; membrane part; cell part; intrinsic to membrane
Function: monovalent cation:hydrogen antiporter activity; sodium:hydrogen antiporter activity; solute:cation antiporter activity; solute:hydrogen antiporter activity; transporter activity; cation transmembrane transporter activity; transmembrane transporter activity; substrate-specific transmembrane transporter activity; ion transmembrane transporter activity; inorganic cation transmembrane transporter activity; monovalent inorganic cation transmembrane transporter activity; hydrogen ion transmembrane transporter activity
Process: biological regulation; cation homeostasis; sodium ion transport; regulation of biological quality; ion transport; cation transport; homeostatic process; chemical homeostasis; ion homeostasis; transmembrane transport; monovalent inorganic cation transport; monovalent inorganic cation homeostasis; regulation of ph; transport; establishment of localization

References
PMID 15489334, PMID 15372022, PMID 7631746, PMID 19088451

Protein: Sodium/hydrogen exchanger 3 (gene SLC9A3, UniProt P48764, HMDBP02818, locus 5p15.3); also called NHE-3, Na(+)/H(+) exchanger 3, Solute carrier family 9 member 3